Left side:
- L-alanine [L-alanine zwitterion]: CHEBI:57972; formula C3H7NO2, charge 0; SMILES C[C@H]([NH3+])C(=O)[O-]
- O2 [dioxygen]: CHEBI:15379; formula O2, charge 0; SMILES O=O
- H2O [water]: CHEBI:15377; formula H2O, charge 0; SMILES O
Right side:
- pyruvate: CHEBI:15361; formula C3H3O3, charge -1; SMILES CC(=O)C(=O)[O-]
- H2O2 [hydrogen peroxide]: CHEBI:16240; formula H2O2, charge 0; SMILES OO
- NH4(+) [ammonium]: CHEBI:28938; formula H4N, charge 1; SMILES [NH4+]
Reaction SMILES (left to right): C[C@H]([NH3+])C(=O)[O-].O=O.[H]O[H]>>CC(=O)C(=O)[O-].[H]OO[H].[H][N+]([H])([H])[H]
Status: approved, chemically balanced.

Enzymes curated in Swiss-Prot (4 proteins, 4 organisms):
- Bothrops moojeni (Lance-headed viper) (Caissaca): L-amino-acid oxidase BmooLAAO-I (Q6TGQ8; experimental; PMID:17320169)
- Bungarus fasciatus (Banded krait) (Pseudoboa fasciata): L-amino-acid oxidase (A8QL52; experimental; PMID:19393676)
- Hebeloma cylindrosporum: L-amino-acid oxidase 4 (S4S6Z0; physiological direction left-to-right; experimental; PMID:30631897, PMID:32852125, PMID:34459552, PMID:39152524)
- Rhodococcus opacus (Nocardia opaca): L-amino acid oxidase (Q8VPD4; experimental)

Literature: PMID:39152524, PMID:17320169, PMID:19393676

These participants make up RHEA:61264: L-alanine + O2 + H2O = pyruvate + H2O2 + NH4(+)
Gene Ontology function: GO:0001716 L-amino-acid oxidase activity
Specific form of: an L-alpha-amino acid + O2 + H2O = a 2-oxocarboxylate + H2O2 + NH4(+) (RHEA:13781)
